IL36B: pathway-derived functional interactions
Reactome functional interaction network. Organism: Homo sapiens.

IL36B is functionally linked, without direction, to [same complex, shared input] IL1RAP.
IL36B is inhibited by (-) [inhibition, same complex, shared input] IL1RL2.
IL36B is inhibited by (-) [inhibition] IL1F10, IL36RN.